EC 5.2.1.6: furylfuramide isomerase (BRENDA)
Reaction: (E)-2-(2-furyl)-3-(5-nitro-2-furyl)acrylamide = (Z)-2-(2-furyl)-3-(5-nitro-2-furyl)acrylamide
Class: Isomerases > cis-trans-Isomerases > cis-trans Isomerases (only sub-subclass identified to date)
Synonyms: Isomerase, furylfuramide

Protein:
- Rattus norvegicus, Escherichia coli, Escherichia coli K-12 JE2100 [Kalyanaraman 1981, Tomoeda 1977]

Reaction and mechanism:
- (E)-2-(2-Furyl)-3-(5-nitro-2-furyl)acrylamide = (Z)-2-(2-furyl)-3-(5-nitro-2-furyl)acrylamide (mechanism); Rattus norvegicus [Kalyanaraman 1981]

Substrates and products:
- cis-2-(2-Furyl)-3-(5-nitro-2-furyl)acrylamide -> trans-2-(2-Furyl)-3-(5-nitro-2-furyl)acrylamide; Rattus norvegicus, Escherichia coli, Escherichia coli K-12 JE2100 [Kalyanaraman 1981, Tomoeda 1977]

Cofactors:
- NADH (required); Escherichia coli [Tomoeda 1977]

Localisation:
- microsome; Rattus norvegicus [Kalyanaraman 1981]

Source tissue:
- liver; Rattus norvegicus [Kalyanaraman 1981]

References:
[Kalyanaraman 1981] Kalyanaraman, B.; Mason, R.P.; Rowlett, R.; Kispert, L.D. An electron spin resonance investigation and molecular orbital calculation of the anion radical intermediate in the enzymatic cis-trans isomerization of furylfuramide, a nitrofuran derivative of ethylene (1981), Biochim. Biophys. Acta, 660, 102-109.
[Tomoeda 1977] Tomoeda, M.; Kitamura, R. A cis-trans isomerising activity of Escherichia coli. Isomerization from 2-(2-furyl)-3-cis-(5-nitro-2-furyl) acrylamide (furylfuramide) to its trans isomer (1977), Biochim. Biophys. Acta, 480, 315-325.